Disease: Familial hypocalciuric hypercalcemia
KEGG disease H02026
Category: Inherited metabolic disorder

Familial hypocalciuric hypercalcemia (HHC), an autosomal dominant disorder, is characterized by lifelong elevations of serum calcium concentrations with low urinary calcium excretion. HHC is a genetically heterogeneous disorder with three variants. HHC1 is due to loss-of-function mutations of the calcium-sensing receptor. HHC2 is due to mutations in GNA11. HHC3 is associated with AP2S1 mutations, which result in altered calcium-sensing receptor endocytosis.

Genes:
(HHC1) CASR (calcium sensing receptor)
(HHC2) GNA11 (G protein subunit alpha 11)
(HHC3) AP2S1 (adaptor related protein complex 2 subunit sigma 1)

Pathways:
Parathyroid hormone synthesis, secretion and action (hsa04928)
Calcium signaling pathway (hsa04020)
Endocrine and other factor-regulated calcium reabsorption (hsa04961)

Parent group:
Calcium sensing receptor (CASR) related disease

Classification:
Human diseases in ICD-11 classification > 05 Endocrine, nutritional or metabolic diseases > Endocrine diseases > Disorders of the parathyroids or parathyroid hormone system > 5A51  Hyperparathyroidism

Cross-references:
ICD-11: 5A51.2
MeSH: D006934
OMIM: 145980 145981 600740

References:
Aida K et al. Familial hypocalciuric hypercalcemia associated with mutation in the human Ca(2+)-sensing receptor gene. J Clin Endocrinol Metab 80:2594-8 (1995) PMID:7673400
Nesbit MA et al. Mutations affecting G-protein subunit alpha11 in hypercalcemia and hypocalcemia. N Engl J Med 368:2476-2486 (2013) doi:10.1056/NEJMoa1300253
Nesbit MA et al. Mutations in AP2S1 cause familial hypocalciuric hypercalcemia type 3. Nat Genet 45:93-7 (2013) doi:10.1038/ng.2492
